potFGHI
Escherichia coli K-12 MG1655, RegulonDB 14.5

Location: 893784-897929, forward strand
Promoter sequences: the transcription start is the capital letter

Genes in order:
1. potF (b0854): putrescine ABC transporter periplasmic binding protein
2. potG (b0855): putrescine ABC transporter ATP binding subunit
3. potH (b0856): putrescine ABC transporter membrane subunit PotH
4. potI (b0857): putrescine ABC transporter membrane subunit PotI

Transcription units:
- potF, potG, potH, potI, from promoter potFp2, start -150 from potF, sequence atttgttaaataccgttttttaatccgagctatagtctcaaaccctggctaaagttattcTtgcgatgcttttatatagcg. Strong evidence, PMID 8416922.
- potF, potG, potH, potI, from promoter potFp1 (sigma54), start -48 from potF, sequence gttctcttttcttacaccgcgccgataaaaaatatgcacgtttattgcatatctttcagtGtgacaacttttgttcgtttg; activated by NtrC-Pasp. Strong evidence, PMID 8416922.
